Apoptosis leads to Reduced fertility / fecundity
Key event relationship 3693, AOP-Wiki
Upstream event: Apoptosis
Downstream event: Reduced fertility / fecundity

Part of:
- organic UV filter and its Photoproducts reproductive toxicity pathways (AOP 616)